Ribonuclease MRP complex
Organism: Drosophila melanogaster
Complex Portal accession: CPX-2629
Also called: Multimeric ribonuclease P complex

Essential endoribonuclease closely related to RNAse P complex. RNAse MRP is involved in the processing of ribosomal RNAs, mitochondrial RNAs and certain messenger RNAs. Processes ribosomal RNA (rRNA) precursors at the A3 site allowing formation of the 5.8S pre-rRNA. The RNA subunit RMRP is a catalytically active ribozyme that is capable of both recognizing and cleaving substrates.

Gene Ontology: ribonuclease MRP complex (GO:0000172); ribonuclease MRP activity (GO:0000171); RNA binding (GO:0003723); RNA processing (GO:0006396)

Components:
Rpp14a (UniProt A8JRG8)
Rpp25 (UniProt Q0E9N4)
Rpp20 (Ribonuclease P protein subunit p20, UniProt Q2MGL3)
Pop1 (UniProt Q7KVW2)
Rpp14b (UniProt Q9VAA7)
Rpp30 (UniProt Q9VPM0)
Pop4 (UniProt Q9VSC6)
Pop5 (UniProt Q9VVE0)
RNA URS00005704F6_7227

Evidence: biological system reconstruction evidence based on inference from background scientific knowledge used in manual assertion (ECO:0005547)
References: PMID 31287870, PMID 20855541, PMID 25569672